Organism: Homo sapiens
Category: Metabolic

## Proteins
Cytochrome P450 3A4 (CYP3A4, P08684)

## Compounds and other labels in the diagram
Liver

## Description
Metabolites of Avacopan are predicted with biotransformer.

## References
PMID 35536252

Pathway: Avacopan Predicted Metabolism Pathway new (PW175975)